Zfp263 (MGI:MGI:1921370)
GO-CAM causal activity model. Organism: Mus musculus.

Annotated activities:
- Zfp263 has DNA binding [direct assay: PMID 12024037]
- Zfp263 acts causally upstream of or within negative regulation of DNA-templated transcription [direct assay: PMID 12024037]